Relations between molecules in a Homo sapiens pathway from PathBank.
These relations were computed from reaction records, so a cited paper may support only one of the underlying steps.

- ALOX15 catalyses a step that precedes the step catalysed by GPX1 [PMID 1662607, 2217179, 2318885, 2377602, 2501828, 6816802 and 6 more].
- ALOX5 catalyses a step that precedes the step catalysed by GPX1 [PMID 3006030, 3118366, 3164719, 6816802, 8428933, 10549853 and 3 more]; LTA4H [PMID 1897988, 2995393, 3006030, 3118366, 3164719, 6322165 and 13 more].
- PLA2G4B catalyses a step that precedes the step catalysed by ALOX12, ALOX15, ALOX15B, ALOX5.
- PTGDS catalyses a step that precedes the step catalysed by AKR1C3 [PMID 8093029].
- PTGS1 catalyses a step that precedes the step catalysed by PTGES [PMID 1907252, 10922363, 11847219, 14511332]; PTGIS [PMID 1380156, 1907252, 2120373, 2491846, 4514999, 7947975 and 4 more]; PTGS2 [PMID 1380156, 4514999, 4521806, 4776443, 7947975, 9139685 and 9 more]; TBXAS1 [PMID 945611, 1380156, 1907252, 4514999, 7925341, 7947975 and 4 more].
- PTGS2 catalyses a step that precedes the step catalysed by PTGES [PMID 1907252, 10922363, 11847219, 14511332, 16373578]; PTGIS [PMID 1380156, 1907252, 2120373, 2491846, 4514999, 7947975 and 5 more]; PTGS1 [PMID 1380156, 4514999, 4521806, 4776443, 7947975, 9139685]; TBXAS1 [PMID 945611, 1380156, 4514999, 7925341, 7947975, 9139685 and 4 more].
- 5-HPETE is consumed under control of ALOX5, GPX1.
- Each of Lecithin, PC(14:0/20:4(5Z,8Z,11Z,14Z)), 1-myristoyl-sn-glycero-3-phosphocholine is consumed under control of PLA2G4B.
- 11,12-EET is consumed under control of EPHX2.
- dioxygen is consumed under control of CYP2U1, CYP4A11, CYP4F8.
- prostaglandin E2 is consumed under control of CBR1 [PMID 7005231, 18493841].
- prostaglandin H2 is consumed under control of PRXL2B [PMID 18006499, 20950588]; PTGDS [PMID 20667974]; PTGES [PMID 10922363, 12835322, 18682561]; PTGIS [PMID 15115769, 17641676]; TBXAS1 [PMID 7925341, 11297515, 11465543, 18264100].
- prostaglandin D2 is consumed under control of AKR1C3 [PMID 3862115, 15047184, 19010312, 19997560, 20036328].
- 15(S)-HPETE is consumed under control of CYP2C8; GPX1 [PMID 2501828].
- leukotriene B4 is consumed under control of CYP4F2 [PMID 9539102, 9799565].
- leukotriene A4 is consumed under control of LTA4H [PMID 2995393, 6490615]; LTC4S [PMID 7937884, 8052639].
- arachidonic acid is consumed under control of ALOX12B [PMID 30258081]; ALOX12 [PMID 17027136]; ALOX15B, CYP2E1, CYP2J2, CYP2U1, CYP4F8, PLA2G4B; ALOX15 [PMID 8305483, 23872364]; ALOX5 [PMID 18295198, 18951527, 30258081]; CYP2B6, CYP2C8 [PMID 12675279]; CYP4A11, CYP4F3 [PMID 30259074]; PTGS1 [PMID 9266823, 10718109, 12538810, 12545150, 16141368, 20933508]; PTGS2 [PMID 8621535, 9266823, 10718109, 12538810, 18297109, 21857970 and 1 more].
- glutathione is consumed under control of GPX1 [PMID 10833429, 10919671, 12398934, 12829378, 23152058, 25047527]; LTC4S.
- leukotriene C4 is consumed under control of GGT1 [PMID 6122208, 21447318].
- prostaglandin G2 is consumed under control of PTGS1, PTGS2 [PMID 1380156, 4514999, 7947975, 9139685].
- Each of 11H-14,15-EETA, 15H-11,12-EETA is consumed under control of CYP2C8.
- Each of 14,15-EET, 5,6-EET, 8,9-EET is consumed under control of EPHX2 [PMID 12468260, 15096040].
- 5-HPETE is used to produce 5(S)-HETE, glutathione disulfide, leukotriene A4.
- Each of Lecithin, PC(14:0/20:4(5Z,8Z,11Z,14Z)) is used to produce 1-myristoyl-sn-glycero-3-phosphocholine, arachidonic acid.
- 11,12-EET is used to produce (5Z,8Z,14Z)-11,12-dihydroxyicosatrienoic acid.
- dioxygen is used to produce 20-HETE, water.
- prostaglandin E2 is used to produce prostaglandin F2alpha [PMID 7005231, 18493841]; prostaglandin A2 [PMID 2717650, 5903721].
- prostaglandin I2 is used to produce 6-oxoprostaglandin F1alpha [PMID 15115769].
- prostaglandin H2 is used to produce prostaglandin E2 [PMID 10922363, 12835322, 18682561]; prostaglandin I2 [PMID 15115769, 17641676]; prostaglandin F2alpha [PMID 10622721, 14979715, 16475787, 18006499, 20950588]; prostaglandin D2 [PMID 11672424, 12627223, 20667974]; thromboxane A2 [PMID 7925341, 11465543].
- prostaglandin D2 is used to produce prostaglandin J2 [PMID 11907120]; 11-epi-prostaglandin F2alpha [PMID 3862115, 15047184].
- 12(S)-HPETE is used to produce 12(S)-HETE [PMID 6816802, 8428933, 11115402]; 12-oxo-ETE.
- thromboxane A2 is used to produce thromboxane B2 [PMID 1059088, 11297515].
- 15(S)-HPETE is used to produce 15(S)-HETE [PMID 2501828]; 11H-14,15-EETA, 15H-11,12-EETA, 5,6-Ep-15S-HETE, glutathione disulfide.
- 20-hydroxy-leukotriene B4 is used to produce 20-hydroxy-20-oxoleukotriene B4.
- leukotriene B4 is used to produce 20-hydroxy-leukotriene B4 [PMID 9539102, 9799565]; 12-dehydro-leukotriene B4 [PMID 8394361, 8576264, 9461497].
- leukotriene A4 is used to produce leukotriene B4 [PMID 2995393, 6490615]; leukotriene C4 [PMID 7937884, 8052639].
- arachidonic acid is used to produce 11,12-EET, 12(R)-HPETE, 12(S)-HPETE, 14,15-EET, 15(S)-HPETE, 16(R)-HETE, 19(S)-HETE, 20-HETE, 5,6-EET, 5-HPETE, 8(S)-HPETE, 8,9-EET, 8beta-prostane, Lecithin, PC(14:0/20:4(5Z,8Z,11Z,14Z)), prostaglandin G2, water.
- glutathione is used to produce 15(S)-HETE, 5(S)-HETE, glutathione disulfide, leukotriene C4.
- leukotriene C4 is used to produce L-glutamic acid; leukotriene D4 [PMID 6122208, 21447318].
- prostaglandin J2 is used to produce 13,14-dihydro-Delta(12)-prostaglandin J2 [PMID 11907120].
- prostaglandin C2 is used to produce prostaglandin B2 [PMID 234423, 11301410].
- prostaglandin G2 is used to produce prostaglandin H2 [PMID 1380156, 4514999, 7947975, 9139685].
- prostaglandin A2 is used to produce prostaglandin C2 [PMID 234423, 11301410].
- 13,14-dihydro-Delta(12)-prostaglandin J2 is used to produce 15-deoxy-Delta(12,14)-prostaglandin J2 [PMID 11907120].
- 6-oxoprostaglandin F1alpha is used to produce 6-oxoprostaglandin E1.
- 5(S)-HETE is used to produce 5-oxo-ETE [PMID 1326548].
- thromboxane B2 is used to produce 11-dehydro-thromboxane B2 [PMID 3461463, 3823488, 8200461].
- 8beta-prostane is used to produce 2,3-dinor-8-epi-prostaglandin F1alpha, 2,3-dinor-8-epi-prostaglandin F2alpha.
- 11H-14,15-EETA is used to produce 11,14,15-trihydroxy-(5Z,8Z,12E)-icosatrienoic acid.
- 12(R)-HPETE is used to produce 12(R)-HETE [PMID 6816802, 8428933, 11115402].
- 14,15-EET is used to produce (5Z,8Z,11Z)-14,15-dihydroxyicosatrienoic acid [PMID 12468260, 15096040].
- 15H-11,12-EETA is used to produce 11,12,15-THETA.
- 5,6-EET is used to produce 5,6-DHET [PMID 12468260, 15096040].
- 8(S)-HPETE is used to produce 8(S)-HETE.
- 8,9-EET is used to produce (5Z,11Z,14Z)-8,9-dihydroxyicosatrienoic acid [PMID 12468260, 15096040].
- 5,6-Ep-15S-HETE is used to produce leukotriene A4.
- 1-myristoyl-sn-glycero-3-phosphocholine is used to produce Lecithin, PC(14:0/20:4(5Z,8Z,11Z,14Z)).
- AKR1C3 controls production of 11-epi-prostaglandin F2alpha [PMID 3862115, 15047184].
- ALOX12 controls production of 12(S)-HPETE [PMID 2217179, 2318885, 2377602, 8334154].
- ALOX12B controls production of 12(R)-HPETE [PMID 9618483].
- ALOX15 controls production of 15(S)-HPETE [PMID 1662607, 8334154, 11839751, 17662651, 18570379].
- ALOX15B controls production of 8(S)-HPETE.
- ALOX5 controls production of 5-HPETE; leukotriene A4 [PMID 3006030, 3118366, 3164719].
- CBR1 controls production of prostaglandin F2alpha [PMID 7005231, 18493841].
- CYP2B6 controls production of 11,12-EET [PMID 8651708]; 14,15-EET, 5,6-EET, 8,9-EET [PMID 8631948, 8651708, 8913342, 11451964].
- CYP2C8 controls production of 11,12,15-THETA, 11,14,15-trihydroxy-(5Z,8Z,12E)-icosatrienoic acid, 11H-14,15-EETA, 15H-11,12-EETA, 16(R)-HETE.
- Each of CYP2E1, CYP2J2 controls production of 19(S)-HETE.
- CYP2U1 controls production of 19(S)-HETE, water; 20-HETE [PMID 9618440, 12432928, 14660610, 15258110, 15611369].
- CYP4A11 controls production of water; 20-HETE [PMID 9618440, 12432928, 14660610, 15258110, 15611369, 30259074].
- CYP4F2 controls production of 20-hydroxy-leukotriene B4 [PMID 9539102, 9799565].
- CYP4F3 controls production of 20-HETE [PMID 30259074].
- CYP4F8 controls production of 20-HETE, water.
- EPHX2 controls production of (5Z,11Z,14Z)-8,9-dihydroxyicosatrienoic acid, (5Z,8Z,11Z)-14,15-dihydroxyicosatrienoic acid, (5Z,8Z,14Z)-11,12-dihydroxyicosatrienoic acid, 5,6-DHET [PMID 12468260, 15096040].
- GGT1 controls production of L-glutamic acid; leukotriene D4 [PMID 6122208, 21447318].
- GPX1 controls production of 15(S)-HETE [PMID 2501828]; glutathione disulfide; 5(S)-HETE [PMID 6816802, 8428933, 10549853, 11115402].
- LTA4H controls production of leukotriene B4 [PMID 2827578, 2995393, 6490615, 17371808, 20840853].
- LTC4S controls production of leukotriene C4 [PMID 7937884, 8052639, 10666225].
- PLA2G4B controls production of 1-myristoyl-sn-glycero-3-phosphocholine, Lecithin, PC(14:0/20:4(5Z,8Z,11Z,14Z)), arachidonic acid.
- PRXL2B controls production of prostaglandin F2alpha [PMID 18006499, 20950588].
- PTGDS controls production of prostaglandin D2 [PMID 20667974].
- PTGES controls production of prostaglandin E2 [PMID 10922363, 12835322, 17369862, 18682561, 19428335, 20042640].
- PTGIS controls production of prostaglandin I2 [PMID 15115769, 17641676].
- Each of PTGS1, PTGS2 controls production of prostaglandin H2 [PMID 1380156, 4514999, 7947975, 9139685]; prostaglandin G2 [PMID 4521806, 4776443].
- TBXAS1 controls production of thromboxane A2 [PMID 7925341, 11465543].
- Each of 5-HPETE, 15(S)-HPETE, leukotriene A4 reacts with glutathione.
- dioxygen reacts with arachidonic acid.
- arachidonic acid reacts with 1-myristoyl-sn-glycero-3-phosphocholine.

Genes (29): AKR1C3, ALOX12, ALOX12B, ALOX15, ALOX15B, ALOX5, CBR1, CYP2B6, CYP2C8, CYP2E1, CYP2J2, CYP2U1, CYP4A11, CYP4F2, CYP4F3, CYP4F8, EPHX2, GGT1, GPX1, LTA4H, LTC4S, PLA2G4B, PRXL2B, PTGDS, PTGES, PTGIS, PTGS1, PTGS2, TBXAS1
Small molecules (65): (5Z,11Z,14Z)-8,9-dihydroxyicosatrienoic acid; (5Z,8Z,11Z)-14,15-dihydroxyicosatrienoic acid; (5Z,8Z,14Z)-11,12-dihydroxyicosatrienoic acid; 1-myristoyl-sn-glycero-3-phosphocholine; 11,12,15-THETA; 11,12-EET; 11,14,15-trihydroxy-(5Z,8Z,12E)-icosatrienoic acid; 11-dehydro-thromboxane B2; 11-epi-prostaglandin F2alpha; 11H-14,15-EETA; 12(R)-HETE; 12(R)-HPETE; 12(S)-HETE; 12(S)-HPETE; 12-dehydro-leukotriene B4; 12-oxo-ETE; 13,14-dihydro-Delta(12)-prostaglandin J2; 14,15-EET; 15(S)-HETE; 15(S)-HPETE; 15-deoxy-Delta(12,14)-prostaglandin J2; 15H-11,12-EETA; 16(R)-HETE; 19(S)-HETE; 2,3-dinor-8-epi-prostaglandin F1alpha; 2,3-dinor-8-epi-prostaglandin F2alpha; 20-HETE; 20-hydroxy-20-oxoleukotriene B4; 20-hydroxy-leukotriene B4; 5(S)-HETE; 5,6-DHET; 5,6-EET; 5,6-Ep-15S-HETE; 5-HPETE; 5-oxo-ETE; 6-oxoprostaglandin E1; 6-oxoprostaglandin F1alpha; 8(S)-HETE; 8(S)-HPETE; 8,9-EET; 8beta-prostane; L-glutamic acid; Lecithin; PC(14:0/20:4(5Z,8Z,11Z,14Z)); arachidonic acid; dioxygen; glutathione; glutathione disulfide; leukotriene A4; leukotriene B4; leukotriene C4; leukotriene D4; prostaglandin A2; prostaglandin B2; prostaglandin C2; prostaglandin D2; prostaglandin E2; prostaglandin F2alpha; prostaglandin G2; prostaglandin H2; prostaglandin I2; prostaglandin J2; thromboxane A2; thromboxane B2; water

Pathway: Rofecoxib Action Pathway